Sos1 (SOS Ras/Rac guanine nucleotide exchange factor 1)
Mus musculus, PhosphoSitePlus regulatory sites

Protein type: Adaptor/scaffold; GEF; GEF, Ras; Motility/polarity/chemotaxis
UniProt: Q62245

Modified sites with a known effect (1):
- Y1182 phosphorylation: SKAYSPRySISDRTS | process: cell motility, induced; cytoskeletal reorganization | note: SOS1 RAC1 GEF activity | PMID 28819285
